RNF130 (Homo sapiens): relations recorded in Comparative Toxicogenomics Database
Gene-to-gene relations here were derived automatically, often by joining two papers through a shared chemical. They need not mean that one gene acts on the other.

RNF130 has its expression controlled by INS [PMID 28628672]; NOG [PMID 27188386].
RNF130 is affected by 3-isobutyl-1-methyl-7H-xanthine [PMID 28628672]; 4,4'-sulfonyldiphenol [PMID 28628672]; Arsenic [PMID 25304211]; Resveratrol [PMID 23557933]; all-trans-retinoic acid [PMID 33167477]; benzo[a]pyrene [PMID 20498004]; bisphenol A [PMID 31601247, 33221593, 34585602, 36232920]; bisphenol F [PMID 28628672]; copper(II) sulfate [PMID 19549813]; dexamethasone [PMID 28628672]; dorsomorphin [PMID 27188386]; hydrogen peroxide [PMID 20044591]; indometacin [PMID 28628672]; menadione [PMID 20044591]; mercury dibromide [PMID 26272509, 27188386]; methylmercury chloride [PMID 28001369]; phenylmercury acetate [PMID 26272509, 27188386]; pinostrobin [PMID 37777166]; protein kinase inhibitor [PMID 28003376]; temozolomide [PMID 31758290]; thimerosal [PMID 27188386]; trichostatin A [PMID 24935251, 26272509, 27188386]; valproic acid [PMID 23179753, 24383497, 24935251, 26272509, 27188386, 28001369 and 1 more]; vorinostat [PMID 26272509, 27188386].